One subsystem of Kim2021 - Development of a Genome-Scale Metabolic Model and Phenome Analysis of the Probiotic Escherichia coli Strain Nissle 1917 (BioModels BIOMD0000001062), a genome-scale metabolic model of Escherichia coli: 10 reactions and 16 genes.
The model assigns no subsystems; reactions are grouped by the KEGG pathway of their KEGG reaction, so a group may be only a fragment of its pathway.

- L-Homoserine + Succinyl-CoA => O-Succinyl-L-homoserine + CoA in the cytosol. Homoserine O-succinyltransferase (EC 2.3.1.46), encoded by metA [ECOLIN_RS25515].
- Hydrogen cyanide + Thiosulfate => Sulfite + Thiocyanate + H+ in the cytosol. Cyanide sulfurtransferase (EC 2.8.1.1), encoded by glpE [ECOLIN_RS26045] or ygaP [ECOLIN_RS14875] or sseA [ECOLIN_RS14320].
- 5 H+ + 3 NADPH + Sulfite => 3 H2O + Hydrogen sulfide + 3 NADP+ in the cytosol. Sulfite reductase (NADPH2) (EC 1.8.1.2), encoded by cysJ [ECOLIN_RS15410] and cysI [ECOLIN_RS15405].
- O-Acetyl-L-serine + Hydrogen sulfide => Acetate + L-Cysteine + H+ in the cytosol. Cysteine synthase (EC 2.5.1.47, 2.5.1.65), encoded by cysM [ECOLIN_RS13900] or cysK [ECOLIN_RS13870].
- Acetyl-CoA + L-Serine <=> O-Acetyl-L-serine + CoA in the cytosol. Serine O-acetyltransferase (EC 2.3.1.30), encoded by cysE [ECOLIN_RS20590].
- Taurine + 2-Oxoglutarate + O2 => Aminoacetaldehyde + CO2 + H+ + Sulfite + Succinate in the cytosol. Taurine dioxygenase (EC 1.14.11.17), encoded by tauD [ECOLIN_RS02270].
- Adenosine 5'-phosphosulfate + ATP => ADP + H+ + 3'-Phosphoadenylyl sulfate in the cytosol. Adenylyl-sulfate kinase (EC 2.7.1.25), encoded by cysC [ECOLIN_RS15375].
- 3'-Phosphoadenylyl sulfate + Reduced thioredoxin => 2 H+ + Adenosine 3',5'-bisphosphate + Sulfite + Oxidized thioredoxin in the cytosol. Phosphoadenylyl-sulfate reductase (thioredoxin) (EC 1.8.4.8), encoded by (trxC [ECOLIN_RS14615] and cysH [ECOLIN_RS15400]) or (trxA [ECOLIN_RS21705] and cysH [ECOLIN_RS15400]).
- Hydrogen cyanide + Thiosulfate => Sulfite + Thiocyanate + H+ in the periplasm. Cyanide sulfurtransferase (periplasmic) (EC 2.8.1.1), encoded by pspE [ECOLIN_RS07870].
- Reduced FMN + Methanesulfonate + O2 => Formaldehyde + FMN + H2O + H+ + Sulfite in the cytosol. FMNH2-dependent monooxygenase (methanesulfonate) (EC 1.14.14.34, 1.14.14.5), encoded by ssuD [ECOLIN_RS04950].

Genes: metA, glpE, ygaP, sseA, cysE, cysM, cysK, trxC, cysH, trxA, cysJ, cysI, tauD, cysC, pspE, ssuD

Subsystem: Sulfur metabolism